Curated model of A. baumannii ATCC 19606 (BioModels MODEL2406250008): Fatty acid biosynthesis (heptadecenoic acid; c17:1)
Organism: Acinetobacter baumannii ATCC 19606 = CIP 70.34 = JCM 6841
1 reaction and 8 genes.

1. synthesis of heptadecenoyl-[acyl-carrier protein] (R177), EC 1.1.1.100, 1.3.1.9, 2.3.1.41, 2.3.1.180, 4.2.1.-
   Propanoyl-[acyl-carrier protein] + 7 Malonyl-[acyl-carrier protein] + 13 NADPH => 13 NADP+ + Heptadecenoyl-[acyl-carrier protein] + 7 CO2 + 7 Acyl-carrier protein  (cytoplasm)
   Genes: PROKKA_03462 and PROKKA_00604 and (PROKKA_03267 or PROKKA_02588 or PROKKA_02772 or PROKKA_00377) and PROKKA_00091 and PROKKA_02657